MNXR142713: Cardiolipin synthase yeast specific mitochondrial

Reaction: 100 CMP + Cardiolipin (yeast specific) = CDPdiacylglycerol (yeast specific) + Phosphatidylglycerol (yeast specific)
Not balanced or not checked.
Compounds:
- CMP (MNXM1103302; chebi:60377), C9H12N3O8P, charge -2, SMILES NC1=NC(=O)N([C@@H]2O[C@H](COP(=O)([O-])[O-])[C@@H](O)[C@H]2O)C=C1
- Cardiolipin (yeast specific) (MNXM93236; biggM:clpn_SC)
- CDPdiacylglycerol (yeast specific) (MNXM90704; biggM:cdpdag_SC)
- Phosphatidylglycerol (yeast specific) (MNXM92562; biggM:pg_SC)

The same reaction in each source database:
- BiGG CLPNSm_SC (Cardiolipin synthase yeast specific mitochondrial): 0.01 Cardiolipin  yeast specific C7380H13688O1700P200 + CMP C9H12N3O8P + H+ = 0.01 CDPdiacylglycerol  yeast specific C4440H7744N300O1500P200 + 0.01 Phosphatidylglycerol  yeast specific C3840H7244O1000P100
